3-Dimethylallyl-4-hydroxybenzaldehyde (cpd09210) in ModelSEED biochemistry

formula C12H14O2, charge 0, mass 190.0; SMILES CC(C)=CCc1cc(C=O)ccc1O; InChIKey XHFURSFUHFDPTB-UHFFFAOYSA-N

KEGG C12459

Formed in:
- 3-Dimethylallyl-beta-hydroxy-L-tyrosyl-[pcp] <=> 3-Dimethylallyl-4-hydroxybenzaldehyde (rxn07162)
Consumed in:
- 3-Dimethylallyl-4-hydroxybenzaldehyde => 3-Dimethylallyl-4-hydroxyphenylpyruvate (rxn04581)
- 3-Dimethylallyl-4-hydroxybenzaldehyde => 3-Dimethylallyl-4-hydroxybenzoate (rxn04582)